wybutosine biosynthesis (MetaCyc pathway; reactions matched in BKMS-react)

- tRNAPhe {7-[3-amino-3-(methoxycarbonyl)propyl]wyosine37-N}-methoxycarbonyltransferase (EC 2.3.1.231) [Homo sapiens LCMT2; Mus musculus Lcmt2; Saccharomyces cerevisiae S288C PPM2]: S-adenosyl-L-methionine + 7-[(3S)-4-methoxy-(3-amino-3-carboxypropyl)]-wyosine37 in tRNAPhe + CO2 = wybutosine37 in tRNAPhe + S-adenosyl-L-homocysteine + H+
   note: natural substrates, nucleotide
   ids: MetaCyc RXN-14520
- tRNAPhe [7-(3-amino-3-carboxypropyl)wyosine37-O]-methyltransferase (EC 2.1.1.290) [Homo sapiens LCMT2; Mus musculus Lcmt2; Saccharomyces cerevisiae S288C PPM2]: S-adenosyl-L-methionine + 7-[(3S)-(3-amino-3-carboxypropyl)]-wyosine37 in tRNAPhe = 7-[(3S)-4-methoxy-(3-amino-3-carboxypropyl)]-wyosine37 in tRNAPhe + S-adenosyl-L-homocysteine
   note: natural substrates, nucleotide
   ids: MetaCyc RXN-14528
Gene names in square brackets are Swiss-Prot proteins with that EC number.